A KEGG ortholog group

[Reactions catalysed]
Protein asparagine + G00008 <=> Dolichyl diphosphate + G00009 (R05976)

[Pathways]
N-Glycan biosynthesis (map00510)
Various types of N-glycan biosynthesis (map00513)
Protein processing in endoplasmic reticulum (map04141)

[Diseases]
Congenital disorders of glycosylation type I (H00118)
Autosomal recessive intellectual developmental disorder (H00768)
X-linked immunodeficiency with magnesium defect, Epstein-Barr virus infection, and neoplasia (H03075)

[Functional classification]
KEGG Orthology (KO) > Brite Hierarchies > Protein families: signaling and cellular processes > Transporters
Transporters > Solute carrier family (SLC) > SLC58: MagT-like magnesium transporter
Glycosyltransferase reactions [br08203.html] > N-Acetylglucosaminyltransferase reactions

The ortholog described above: dolichyl-diphosphooligosaccharide---protein glycosyltransferase subunit MAGT1/TUSC3
KEGG ortholog K19478
Symbol: MAGT1, TUSC3

[Genes in model organisms]
Homo sapiens (human): TUSC3, MAGT1
Mus musculus (house mouse): Magt1, Tusc3
Drosophila melanogaster (fruit fly): Ostgamma
Caenorhabditis elegans (nematode): ZK686.3
Arabidopsis thaliana (thale cress): AT1G11560, AT1G61790
Rattus norvegicus (rat): Magt1, Tusc3
Danio rerio (zebrafish): magt1, tusc3
Oryza sativa japonica (Japanese rice): OST3

[Cross-references]
GO: 0015095 0008250
TC: 1.A.76.1 9.B.142.3

[References]
Goytain A and Quamme GA. Identification and characterization of a novel mammalian Mg2+ transporter with channel-like properties. BMC Genomics 6:48 (2005) doi:10.1186/1471-2164-6-48
Li FY et al. Loss of MAGT1 abrogates the Mg2+ flux required for T cell signaling and leads to a novel human primary immunodeficiency. Magnes Res 24:S109-14 (2011) doi:10.1684/mrh.2011.0286
Zhou H and Clapham DE. Mammalian MagT1 and TUSC3 are required for cellular magnesium uptake and vertebrate embryonic development. Proc Natl Acad Sci U S A 106:15750-5 (2009) doi:10.1073/pnas.0908332106
